hexanoylcarnitine
Homo sapiens, Comparative Toxicogenomics Database, MeSH C061301

Effects on cell and tissue processes:
- [gypenoside affects carnitine metabolic process] which results in increased abundance of hexanoylcarnitine, in Liver, Cell Line, Tumor (PMID 37604220)
- [[Polystyrenes results in increased abundance of Microplastics] which affects metabolic process] which results in increased abundance of hexanoylcarnitine, in Liver, Epithelial Cells, Cell Line, Transformed (PMID 38065500)
- [Zoledronic Acid affects regulation of cellular metabolic process] which results in increased abundance of hexanoylcarnitine, in Kidney Tubules, Proximal, Epithelial Cells, Cell Line (PMID 28871336)
